# L-Selenomethionine <=> Selenohomocysteine + Activated methyl group
KEGG reaction R04774

[Equation]
L-Selenomethionine <=> Selenohomocysteine + Activated methyl group

[Compounds]
  L-Selenomethionine (C05335, C5H11NO2Se)
  Selenohomocysteine (C05698, C4H9NO2Se)
  Activated methyl group (C10905)

[Substrate-product pairs]
  L-Selenomethionine / Selenohomocysteine (RC01241)

[Comment]
  unclear reaction
